Automatic matches of the figure's words to Homo sapiens gene names (unchecked): SIRPA, STAT3, ARG1

Caption: Working model of this study. In the progression of aristolochic acid nephropathy, the expression of miR-382 in kidney macrophage increased significantly and then suppressed signal regulatory protein α (SIRP-α) by combining 3′UTR of SIRP-α. Then, downregulation of SIRP-α activated the signal transducer and activator of transcription 3 (STAT3) by promoting the phosphorylation of STAT3 at S727 and Y705. Phosphorylated STAT3 translocated into nucleic and acted as a transcription factor, which was responsible for M2-like macrophage activation. M2-like macrophage was involved in epithelial to mesenchymal transition (EMT) of renal tubular epithelial as well as pro-fibrotic effects in aristolochic acid-induced kidney fibrosis.
Paper: MicroRNA-382 Promotes M2-Like Macrophage via the SIRP-α/STAT3 Signaling Pathway in Aristolochic Acid-Induced Renal Fibrosis. Xiaoyan Wang, et al. Front Immunol. 2022;13:864984. PMC9108237, F11
Pathway figure: MicroRNA-382 Promotes M2-Like Macrophage via the SIRPA/STAT3 Signaling Pathway in Aristolochic Acid-Induced Renal Fibrosis
